Ikbkg (MGI:MGI:1338074)
GO-CAM causal activity model. Organism: Mus musculus.

Annotated activities:
- Ikbkg has K63-linked polyubiquitin modification-dependent protein binding [PMID 17702576]
- Ikbkg acts causally upstream of or within B cell homeostasis [PMID 12235208]
- Ikbkg acts causally upstream of or within positive regulation of canonical NF-kappaB signal transduction [PMID 14654787, PMID 17702576]
- Ikbkg has protein binding; input Tnfrsf1a [PMID 17702576]
- Ikbkg has protein binding; input Arhgef28 [PMID 23892723]
- Ikbkg has protein binding; input Eaf2 [PMID 12761297]
Other statements:
- Ikbkg (located in cytoplasm) [PMID 14654787]
- Ikbkg (part of IkappaB kinase complex) [PMID 23776175]